Cofactor biosynthesis in Mycobacterium tuberculosis
Subsystem of Rienksma2014 - Genome-scale constraint-based metabolic model of M.tuberculosis (BioModels MODEL1411110000), a genome-scale metabolic model of Mycobacterium tuberculosis. It holds 55 reactions and 56 genes.

1. R07464 (THIG)
   ATP + L-Tyrosine + L-Cysteine + 1-Deoxy-D-xylulose 5-phosphate → ADP + Orthophosphate + H2O + CO2 + L-Alanine + 4-Hydroxybenzyl alcohol + 4-Methyl-5-(2-phosphoethyl)-thiazole  (cytoplasm)
   Genes: Rv0417

2. R03210 (BIOF), EC 2.3.1.47
   L-Alanine + 6-Carboxyhexanoyl-CoA → CoA + CO2 + 8-Amino-7-oxononanoate  (cytoplasm)
   Genes: Rv1569 and Rv0032

3. R03231 (BIOA), EC 2.6.1.62
   H+ + S-Adenosyl-L-methionine + 8-Amino-7-oxononanoate → 7,8-Diaminononanoate + S-Adenosyl-4-methylthio-2-oxobutanoate  (cytoplasm)
   Genes: Rv1568

4. R03182 (BIOD), EC 6.3.3.3
   ATP + CO2 + 7,8-Diaminononanoate → ADP + Orthophosphate + Dethiobiotin  (cytoplasm)
   Genes: Rv1570

5. BIOB, EC 2.8.1.6
   Hydrogen sulfide + 2 S-Adenosyl-L-methionine + Dethiobiotin → Biotin + 2 Deoxyadenosine + 2 L-Methionine  (cytoplasm)
   Genes: Rv1589

6. SAMOX
   NADH + NH3 + S-Adenosyl-4-methylthio-2-oxobutanoate → H2O + NAD+ + S-Adenosyl-L-methionine  (cytoplasm)

7. R05181 (COBM), EC 2.1.1.133
   S-Adenosyl-L-methionine + Precorrin 4 → S-Adenosyl-L-homocysteine + Precorrin 5  (cytoplasm)
   Genes: Rv2071c

8. R05219 (PRE6X), EC 2.1.1.152
   H2O + S-Adenosyl-L-methionine + Precorrin 5 → Acetate + S-Adenosyl-L-homocysteine + Precorrin 6X  (cytoplasm)

9. R05150 (COBK), EC 1.3.1.54
   H+ + NADPH + Precorrin 6X → NADP+ + Precorrin 6Y  (cytoplasm)
   Genes: Rv2070c

10. R05149 (COBL), EC 2.1.1.132
   2 S-Adenosyl-L-methionine + Precorrin 6Y → CO2 + 2 S-Adenosyl-L-homocysteine + Precorrin 8X  (cytoplasm)
   Genes: Rv2072c

11. R05177 (COBH), EC 5.4.1.2
   Precorrin 8X → Hydrogenobyrinate  (cytoplasm)
   Genes: Rv2065

12. R05224 (COBB), EC 6.3.5.9
   2 ATP + 2 H2O + 2 L-Glutamine + Hydrogenobyrinate → 2 ADP + 2 Orthophosphate + 2 L-Glutamate + Hydrogenobyrinate a,c diamide  (cytoplasm)
   Genes: Rv2848c

13. R09400 (FBIA2), EC 6.3.2.34
   L-Glutamate + GTP + Coenzyme F420-1 → Orthophosphate + GDP + Coenzyme F420  (cytoplasm)
   Genes: Rv3261

14. R09399 (FBIA1), EC 6.3.2.31
   L-Glutamate + GTP + Coenzyme F420-0 → Orthophosphate + GDP + Coenzyme F420-1  (cytoplasm)
   Genes: Rv3261

15. R05227 (COBN), EC 6.6.1.2
   ATP + H2O + Cobalt ion + Hydrogenobyrinate a,c diamide → H+ + ADP + Orthophosphate + Cob(II)yrinate a,c diamide  (cytoplasm)
   Genes: Rv2062c

16. COB5
   Cob(II)yrinate a,c diamide → Cob(I)yrinate a,c diamide  (cytoplasm)

17. R05220 (COBO), EC 2.5.1.17
   ATP + H+ + Cob(I)yrinate a,c diamide → Triphosphate + Adenosyl cobyrinate a,c diamide  (cytoplasm)
   Genes: Rv2849c

18. R05225 (COBQ1), EC 6.3.5.10
   4 ATP + 4 H2O + 4 L-Glutamine + Adenosyl cobyrinate a,c diamide → 4 ADP + 4 Orthophosphate + 4 L-Glutamate + Adenosyl cobyrinate hexaamide  (cytoplasm)
   Genes: Rv0255c

19. R05226 (COBC), EC 3.5.1.90
   (R)-1-Aminopropan-2-ol + Adenosyl cobyrinate hexaamide → H2O + Adenosyl cobinamide  (cytoplasm)
   Genes: Rv2231c

20. R05221 (COBU), EC 2.7.1.156
   ATP + Adenosyl cobinamide → ADP + Adenosyl cobinamide phosphate  (cytoplasm)
   Genes: Rv0254c

21. R05222 (COB3), EC 2.7.7.62
   GTP + Adenosyl cobinamide phosphate → Diphosphate + Adenosine-GDP-cobinamide  (cytoplasm)

22. R05223 (COBS), EC 2.7.8.26
   alpha-Ribazole + Adenosine-GDP-cobinamide → H+ + Cobamide coenzyme + GMP  (cytoplasm)
   Genes: Rv2208

23. R01492 (COB4), EC 2.5.1.17
   ATP + Cob(I)alamin ⇌ Cobamide coenzyme + Triphosphate  (cytoplasm)

24. MNXR63860 (MOBA)
   NAD+ + GMP + Molybdopterin → H+ + H2O + NADH + Molybdopterin guanine dinucleotide  (cytoplasm)
   Genes: Rv2453c

25. R07238 (CYSG3), EC 2.1.1.107
   S-Adenosyl-L-methionine + Precorrin 1 → Precorrin 2 + S-Adenosyl-L-homocysteine  (cytoplasm)
   Genes: Rv2847c or Rv0511

26. R05180 (COBI2), EC 2.1.1.131
   S-Adenosyl-L-methionine + Precorrin 3B → S-Adenosyl-L-homocysteine + Precorrin 4  (cytoplasm)
   Genes: Rv2066

27. R09396 (FBIC), EC 2.5.1.77
   H2O + 3-(4-Hydroxyphenyl)pyruvate + 2 S-Adenosyl-L-methionine + 5-Amino-6-(5-phosphoribosylamino)uracil → NH3 + 2 L-Methionine + 2 5-Deoxyadenosine + Oxalate + 7,8-Didemethyl-8-hydroxy-5-deazariboflavin  (cytoplasm)
   Genes: Rv1173

28. R09398 (FBIB), EC 2.7.8.28
   7,8-Didemethyl-8-hydroxy-5-deazariboflavin + (2S)-Lactyl-2-diphospho-5-guanosine → GMP + Coenzyme F420-0  (cytoplasm)
   Genes: Rv3261 and Rv3262

29. R03223 (THIE), EC 2.5.1.3
   H+ + 4-Methyl-5-(2-phosphoethyl)-thiazole + 2-Methyl-4-amino-5-hydroxymethylpyrimidine diphosphate → Diphosphate + Thiamin monophosphate  (cytoplasm)
   Genes: Rv0414c

30. R00617 (THIL), EC 2.7.4.16
   ATP + Thiamin monophosphate ⇌ ADP + Thiamin diphosphate  (cytoplasm)
   Genes: Rv2977c

31. R02135 (THI), EC 3.1.3.-
   H2O + Thiamin monophosphate → Orthophosphate + Thiamine  (cytoplasm)

32. R02133 (HEMT), EC 3.5.99.2
   H2O + Thiamine → H+ + 4-Amino-5-hydroxymethyl-2-methylpyrimidine + 5-(2-Hydroxyethyl)-4-methylthiazole  (cytoplasm)

33. R03471 (THID1), EC 2.7.4.7
   ATP + 4-Amino-5-hydroxymethyl-2-methylpyrimidine → ADP + 4-Amino-2-methyl-5-phosphomethylpyrimidine  (cytoplasm)
   Genes: Rv0422c

34. R04509 (THID2), EC 2.7.4.7
   ATP + 4-Amino-2-methyl-5-phosphomethylpyrimidine → ADP + 2-Methyl-4-amino-5-hydroxymethylpyrimidine diphosphate  (cytoplasm)
   Genes: Rv0422c

35. R04448 (MPET), EC 2.7.1.50
   ATP + 5-(2-Hydroxyethyl)-4-methylthiazole ⇌ ADP + 4-Methyl-5-(2-phosphoethyl)-thiazole  (cytoplasm)

36. R03472 (THIC)
   2 H2O + NAD+ + Aminoimidazole ribotide → H+ + Orthophosphate + NADH + 2 Formate + 4-Amino-5-hydroxymethyl-2-methylpyrimidine  (cytoplasm)
   Genes: Rv0423c

37. PCOA
   4 H+ + 4 NADH + 3 Malonyl-CoA → 2 H2O + 2 CoA + 4 NAD+ + 2 CO2 + 6-Carboxyhexanoyl-CoA  (cytoplasm)

38. R03758 (AACE)
   L-2-Amino-3-oxobutanoic acid → CO2 + Aminoacetone  (cytoplasm)

39. R03759 (APRO), EC 1.1.1.75
   H+ + NADH + Aminoacetone → NAD+ + (R)-1-Aminopropan-2-ol  (cytoplasm)

40. R09083 (DMBI), EC 1.14.99.40
   H+ + NADH + Oxygen + Reduced FMN ⇌ H2O + NAD+ + Barbiturate + D-Erythrose 4-phosphate + Dimethylbenzimidazole  (cytoplasm)

41. R04148 (COBT), EC 2.4.2.21
   Nicotinate D-ribonucleotide + Dimethylbenzimidazole ⇌ H+ + Nicotinate + N1-(5-Phospho-alpha-D-ribosyl)-5,6-dimethylbenzimidazole  (cytoplasm)
   Genes: Rv2207

42. R04594 (ARIZ), EC 3.1.3.73
   H2O + N1-(5-Phospho-alpha-D-ribosyl)-5,6-dimethylbenzimidazole ⇌ Orthophosphate + alpha-Ribazole  (cytoplasm)
   Genes: Rv2228c

43. R09394 (MOAA1), EC 4.1.99.18
   H2O + GTP → Diphosphate + Precursor Z  (cytoplasm)
   Genes: (Rv3109 or Rv0869c) and Rv3116 and Rv3111

44. R09395 (MOAE1), EC 2.8.1.12
   Precursor Z + 2 MOAD-COSH → Molybdopterin + 2 MOAD-COOH  (cytoplasm)
   Genes: (Rv3119 or Rv0866) and Rv3322c

45. MNXR88174 (MOEB1)
   ATP + H2O + L-Cysteine + MOAD-COOH → L-Serine + Diphosphate + AMP + MOAD-COSH  (cytoplasm)
   Genes: Rv3206c and Rv3025c

46. R09726 (MOG), EC 2.7.7.75
   ATP + Molybdopterin → Diphosphate + Adenylated molybdopterin  (cytoplasm)
   Genes: Rv0865

47. R09735 (MOEA1), EC 2.10.1.1
   Molybdate + Adenylated molybdopterin → H2O + AMP + Molybdenum cofactor  (cytoplasm)
   Genes: Rv0994 or Rv0438c

48. 2PPLA
   (S)-Lactate + GTP → GDP + (2S)-2-Phospholactate  (cytoplasm)

49. R09397 (LPPG), EC 2.7.7.68
   GTP + (2S)-2-Phospholactate → Diphosphate + (2S)-Lactyl-2-diphospho-5-guanosine  (cytoplasm)

50. R10127 (BISC), EC 1.-.-.-
   H+ + NADPH + Biotin sulfoxide → H2O + NADP+ + Biotin  (cytoplasm)
   Genes: Rv1442

51. R07411 (HEMF2), EC 2.5.1.-
   H2O + trans,trans-Farnesyl diphosphate + Heme → Diphosphate + Heme O  (cytoplasm)

52. CYDA, EC 1.10.3.-
   Oxygen + Heme O → H2O + Heme A  (cytoplasm)
   Genes: Rv2194 and Rv2195 and Rv2196 and Rv1451 and Rv1456c and Rv3029c and Rv3028c and Rv2200c and Rv3043c and Rv2193 and Rv1623c and Rv1622c

53. R00097 (COB1), EC 1.16.1.3
   NADH + 2 Aquacob(III)alamin ⇌ H+ + 2 H2O + NAD+ + 2 Cob(II)alamin  (cytoplasm)

54. R00099 (COB2), EC 1.16.1.4
   H+ + NADH + 2 Cob(II)alamin ⇌ NAD+ + 2 Cob(I)alamin  (cytoplasm)

55. R05217 (COBG), EC 1.14.13.83
   H+ + NADH + Oxygen + Precorrin 3A → H2O + NAD+ + Precorrin 3B  (cytoplasm)
   Genes: Rv2064

Genes: Rv2071c, Rv2208, Rv0414c, Rv0417, Rv0423c, Rv1569, Rv0032, Rv3261, Rv3262, Rv0254c, Rv2194, Rv2195, Rv2196, Rv1451, Rv1456c, Rv3029c, Rv3028c, Rv2200c, Rv3043c, Rv2193, Rv1623c, Rv1622c, Rv2228c, Rv2847c, Rv0511, Rv2066, Rv2977c, Rv0422c, Rv0865, Rv3109, Rv0869c, Rv3116, Rv3111, Rv2849c, Rv2072c, Rv3119, Rv0866, Rv3322c, Rv0255c, Rv2453c, Rv0994, Rv0438c, Rv1173, Rv1442, Rv1570, Rv1568, Rv1589, Rv3206c, Rv3025c, Rv2848c, Rv2070c, Rv2062c, Rv2231c, Rv2064, Rv2065, Rv2207